# hsa-miR-544
Organism: Homo sapiens
Identifier: MIMAT0003164

Regulation collected from pathway and interaction resources:
HNF4A (Hepatocyte nuclear factor 4-alpha) induces transcription of hsa-miR-544 [TransmiR; PMID 23775631]
KLF4 (Krueppel-like factor 4) induces transcription of hsa-miR-544 [TransmiR; PMID 26269755]